Type: protein
Organism: Homo sapiens

Targets:
- [this protein] up-regulates the activity of Cullin 1-RBX1-Skp1 (complex) by binding. PMID 24703837
- [this protein] destabilizes CRLS1 by binding. PMID 24703837

Regulator: FBXO15
Identifier: Q8NCQ5
Protein name: F-box only protein 15